Regulon: NanR regulon
Species: Streptococcus equi subsp. zooepidemicus MGCS10565
Database: RegPrecise 3
Biological process: Sialic acid utilization
Effector: N-acetylneuraminic acid
Regulator family: RpiR
Regulator locus tag: Sez_0254
Regulog: NanR - Streptococcaceae
Regulator type: Transcription factor
Regulation mode: repressor
Size: 11 genes in 2 operons
Method: comparative genomics reconstruction; positions are relative to the first gene's start codon

Regulated operons:
Operon nanE-nanP-nanP
  Site: AATGAAAGTACTTCCTAA at -104 (score 5.6)
  nanE (Sez_0241): N-acetylmannosamine-6-phosphate 2-epimerase (EC 5.1.3.9)
  nanP (Sez_0242): N-acetylglucosamine-specific PTS system, EIIABC component (EC 2.7.1.69)
  nanP (Sez_0243): N-acetylglucosamine-specific PTS system, EIIABC component (EC 2.7.1.69)
Operon nanE-nanU-nanV-nanW-yjgK-SDEG_1954-nanA-nanK
  Site: AATGAAAGTAGTTTCTAA at -104 (score 5.9)
  nanE (Sez_0245): N-acetylmannosamine-6-phosphate 2-epimerase (EC 5.1.3.9)
  nanU (Sez_0246): Predicted N-acetylneuraminate ABC transporter, substrat-binding protein
  nanV (Sez_0247): Predicted N-acetylneuraminate ABC transporter, permease protein 1
  nanW (Sez_0248): Predicted N-acetylneuraminate ABC transporter, permease protein 2
  yjgK (Sez_0249): Conserved hypothetical protein
  SDEG_1954 (Sez_0250): Predicted membrane protein
  nanA (Sez_0251): N-acetylneuraminate lyase (EC 4.1.3.3)
  nanK (Sez_0252): N-acetylmannosamine kinase (EC 2.7.1.60)
